Cilium assembly enabled by traf3ip1 Drer
Organism: Danio rerio
Type: Gene Ontology causal activity model
Gene products: ift54

Activities:
1. activity of ift54 [mutant phenotype: PMID 38868197]
   is causally upstream of or within cerebellum development [mutant phenotype: PMID 38868197]
2. activity of ift54 [mutant phenotype: PMID 38868197]
   is causally upstream of or within photoreceptor cell outer segment organization [mutant phenotype: PMID 38868197]
3. activity of ift54 [mutant phenotype: PMID 38868197]
   is causally upstream of or within cilium assembly [mutant phenotype: PMID 38868197]